Organism: Brucella abortus (strain S19)

Sub-pathway: CoA from (R)-pantothenate
Step 1 of 5: Pantothenate kinase, gene coaA (BAbS19_I19560), UniProt B2S986, EC 2.7.1.33
  (R)-pantothenate + ATP = (R)-4'-phosphopantothenate + ADP + H(+) [RHEA:16373]
  Location: Cytoplasm
  Evidence for the pathway: by sequence model
Step 4 of 5: Phosphopantetheine adenylyltransferase, gene coaD (BAbS19_I10380), UniProt B2S5U8, EC 2.7.7.3
  (R)-4'-phosphopantetheine + ATP + H(+) = 3'-dephospho-CoA + diphosphate [RHEA:19801]
  Cofactors: Mg(2+)
  Location: Cytoplasm
  Evidence for the pathway: by sequence model

Pathway: coenzyme A biosynthesis (cofactor biosynthesis) in Brucella abortus (strain S19).
